orsellinoxypropanoic acid biosynthetic gene cluster from Penicillium crustosum  PRB-2 (MIBiG BGC0003115)

Organism: Penicillium crustosum  PRB-2 (NCBI taxon 36656)
Biosynthetic class: PKS, Type I
Locus: OL773684.1, positions 1-7685. Evidence linking the locus to the compound: Heterologous expression [doi:10.1021/acs.orglett.1c04189]
Annotation: completeness complete, quality high, entry pending.

Compounds
- orsellinoxypropanoic acid: C11H12O6, 240.2100 Da; class Alkylresorcinol/phloroglucinol polyketide; SMILES OC1=CC(C)=C(C(OCCC(O)=O)=O)C(O)=C1; structure evidence: NMR [doi:10.1021/acs.orglett.1c04189]

Genes, in cluster order
- oesA (UID85533.1; 2088 aa, + strand): 3-orsellinoxypropanoic acid synthase. predicted role: biosynthetic; domain order SAT - PKS_KS(Iterative-KS) - PKS_AT - PT - ACP - ACP - Thioesterase

References: doi:10.1021/acs.orglett.1c04189